Geraniol degradation in Acinetobacter baumannii ATCC 17978
Subsystem of iACB23LX: Novel high-quality model of A. baumannii ATCC 17978 (BioModels MODEL2309120001), a genome-scale metabolic model of Acinetobacter baumannii ATCC 17978. It holds 4 reactions and 1 gene.

1. alcohol dehydrogenase [NAD(P)+]
   beta-Citronellol; + NAD+ <-> (R)-(+)-Citronellal + NADH + H+  (cytosol)
   Genes: YP_001085432.1

2. rxn07876
   (R)-(+)-Citronellal + NAD+ + H2O -> Citronellate; + NADH + H+  (cytosol)
   Genes: YP_001085432.1

3. alcohol dehydrogenase [NAD(P)+]
   (-)-Citronellol + NAD+ -> (S)-(-)-Citronellal; + NADH + H+  (cytosol)
   Genes: YP_001085432.1

4. rxn07885
   (S)-(-)-Citronellal; + NAD+ + H2O -> Citronellate; + NADH + H+  (cytosol)
   Genes: YP_001085432.1